Candicidin (USAN/INN)
KEGG drug D03347
Also called: Vanobid (TN)

[Properties]
- Source: Streptomyces griseus IMRU 3570

[Efficacy]
- Antifungal

[Classification]
- Anatomical Therapeutic Chemical (ATC) classification > G GENITO URINARY SYSTEM AND SEX HORMONES > G01 GYNECOLOGICAL ANTIINFECTIVES AND ANTISEPTICS > G01A ANTIINFECTIVES AND ANTISEPTICS, EXCL. COMBINATIONS WITH CORTICOSTEROIDS > G01AA Antibiotics > G01AA04 Candicidin

[Comment]
- Polyene
- ATC code: G01AA04

[Cross-references]
- CAS: 1403-17-4
- PubChem: 17397497
- ChEBI: 354984
